# NnrR regulon

Organism: Rhizobium sp. NGR234
Source: RegPrecise 3
Regulator type: Transcription factor
Regulation mode: activator
Size: 22 genes in 9 operons
Method: comparative genomics reconstruction; positions are relative to the first gene's start codon

Regulated operons:
- PF00034-NGR_c09910-PF10006-PF01883. Sites: CTTTGACCAATATCAAGG at -169 (score 4.2); GTTTGCTCGGCGTCAAAG at -123 (score 4.7). Genes: PF00034 (NGR_c09900): hypothetical protein; NGR_c09910: hypothetical protein; PF10006 (NGR_c09920): putative universal stress protein; PF01883 (NGR_c09930): PaaD-like protein (DUF59) involved in Fe-S cluster assembly.
- nirK-nirV-nnrR-azu1. Sites: CTTTGACAATTGGCAAAG at -195 (score 4.7); ATTTGTTCCACCTCAAAG at -91 (score 4.7); GTTTGACAGACATCAAAG at -91 (score 4.4). Genes: nirK (NGR_c09950): Copper-containing nitrite reductase (EC 1.7.2.1); nirV (NGR_c09960): Nitrite reductase accessory protein NirV; nnrR (NGR_c09970): Nitric oxide-responding transcriptional regulator NnrR, Crp family; azu1 (NGR_c09980): Pseudoazurin precursor.
- NGR_c09830-nnrU. Site: CTTTGCGCTTGATCAAAG at -63 (score 5.1). Genes: NGR_c09830: bsl3211; hypothetical protein; nnrU (NGR_c09820): NnrU family protein, required for expression of nitric oxide and nitrite reductases (Nir and Nor).
- nnrS. Sites: CTTTGAGGTGGAACAAAT at -177 (score 4.7); CTTTGCCAATTGTCAAAG at -73 (score 4.7). Genes: nnrS (NGR_c09940): NnrS protein involved in response to NO.
- norE. Site: CTTTGATCAAGCGCAAAG at -69 (score 5.1). Genes: norE (NGR_c09840): Nitric oxide reductase activation protein NorE.
- nnrX-PF01136-PF01136-NGR_c09770. Site: CTTTGCGCTGGCTCAAAT at -80 (score 5.1). Genes: nnrX (NGR_c09800): Putative lipid carrier protein; PF01136 (NGR_c09790): Putative protease; PF01136 (NGR_c09780): Putative protease; NGR_c09770: hypothetical protein.
- ubiD. Site: ATTTGAGCCAGCGCAAAG at -50 (score 5.1). Genes: ubiD (NGR_c09810): 3-polyprenyl-4-hydroxybenzoate carboxy-lyase (EC 4.1.1.-).
- hemN. Sites: CTTTGACGCCGAGCAAAC at -129 (score 4.7); CCTTGATATTGGTCAAAG at -83 (score 4.2). Genes: hemN (NGR_c09890): Coproporphyrinogen III oxidase, oxygen-independent (EC 1.3.99.22).
- norC-norB-norQ-norD. Site: GTTTGCAGAAACGCAAAG at -142 (score 4.5). Genes: norC (NGR_c09850): Nitric-oxide reductase subunit C (EC 1.7.99.7); norB (NGR_c09860): Nitric-oxide reductase subunit B (EC 1.7.99.7); norQ (NGR_c09870): Nitric oxide reductase activation protein NorQ; norD (NGR_c09880): Nitric oxide reductase activation protein NorD.

Biological process: Denitrification
Effector: Nitric oxide
Regulator family: CRP
Regulator locus tag: NGR_c09970
Regulog: NnrR - Rhizobiales
